# C1a-C1b:*-C6a:C2y-C2y; C1y-C1x:C1a-*:C2y+C2y-C2y+C2y
KEGG reaction class RC02054 (atom-type changes at the reaction centre, the different atoms and the matched atoms)

Substrate-product pairs:
  Cobalt-dihydro-precorrin 6 / Cobalt-precorrin 7

Reactions:
  Cobalt-dihydro-precorrin 6 + S-Adenosyl-L-methionine <=> Cobalt-precorrin 7 + S-Adenosyl-L-homocysteine + CO2 (R07774)
